Organism: Methanococcus maripaludis (Methanococcus deltae)

Sub-pathway: cob(II)yrinate a,c-diamide from sirohydrochlorin (anaerobic route)
Step 7 of 10: Cobalt-precorrin-6A reductase, gene cbiJ, UniProt Q977V1, EC 1.3.1.106
  Co-precorrin-6B + NAD(+) = Co-precorrin-6A + NADH + H(+) [RHEA:15625]

Pathway: adenosylcobalamin biosynthesis (cofactor biosynthesis) in Methanococcus maripaludis (Methanococcus deltae).
